crocin (part 2 of 2)
Rattus norvegicus, Comparative Toxicogenomics Database, MeSH C029036

- crocin promotes the reaction [Quercetin inhibits the reaction [[[Streptozocin co-treated with Dietary Fats] affects autophagy] which results in decreased expression of ATG5 protein]], in Liver (PMID 33021114)
- crocin promotes the reaction [Quercetin inhibits the reaction [[[Streptozocin co-treated with Dietary Fats] affects autophagy] which results in decreased expression of BECN1 protein]], in Liver (PMID 33021114)
- crocin promotes the reaction [Quercetin inhibits the reaction [[[Streptozocin co-treated with Dietary Fats] affects autophagy] which results in decreased expression of SQSTM1 protein]], in Kidney (PMID 33021114)
- crocin promotes the reaction [Quercetin inhibits the reaction [[[Streptozocin co-treated with Dietary Fats] affects autophagy] which results in decreased lipidation of MAP1LC3B protein]], in Liver (PMID 33021114)
- crocin promotes the reaction [Quercetin inhibits the reaction [[[Streptozocin co-treated with Dietary Fats] affects autophagy] which results in decreased phosphorylation of PRKAB1 protein]], in Liver (PMID 33021114)
- crocin promotes the reaction [Quercetin inhibits the reaction [[[Streptozocin co-treated with Dietary Fats] affects autophagy] which results in increased expression of ATG5 protein]], in Kidney (PMID 33021114)
- crocin promotes the reaction [Quercetin inhibits the reaction [[[Streptozocin co-treated with Dietary Fats] affects autophagy] which results in increased expression of BECN1 protein]], in Kidney (PMID 33021114)
- crocin promotes the reaction [Quercetin inhibits the reaction [[[Streptozocin co-treated with Dietary Fats] affects autophagy] which results in increased expression of SQSTM1 protein]], in Liver (PMID 33021114)
- crocin promotes the reaction [Quercetin inhibits the reaction [[[Streptozocin co-treated with Dietary Fats] affects autophagy] which results in increased phosphorylation of PRKAB1 protein]], in Kidney (PMID 33021114)
- [Quercetin co-treated with crocin] inhibits the reaction [[[Streptozocin co-treated with Dietary Fats] affects autophagy] which results in increased lipidation of MAP1LC3B protein], in Kidney (PMID 33021114)
- Quercetin promotes the reaction [crocin inhibits the reaction [[[Streptozocin co-treated with Dietary Fats] affects autophagy] which results in decreased expression of BECN1 protein]], in Liver (PMID 33021114)
- Quercetin promotes the reaction [crocin inhibits the reaction [[[Streptozocin co-treated with Dietary Fats] affects autophagy] which results in decreased expression of SQSTM1 protein]], in Kidney (PMID 33021114)
- Quercetin promotes the reaction [crocin inhibits the reaction [[[Streptozocin co-treated with Dietary Fats] affects autophagy] which results in decreased lipidation of MAP1LC3B protein]], in Liver (PMID 33021114)
- Quercetin promotes the reaction [crocin inhibits the reaction [[[Streptozocin co-treated with Dietary Fats] affects autophagy] which results in decreased phosphorylation of PRKAB1 protein]], in Liver (PMID 33021114)
- Quercetin promotes the reaction [crocin inhibits the reaction [[[Streptozocin co-treated with Dietary Fats] affects autophagy] which results in increased expression of ATG5 protein]], in Kidney (PMID 33021114)
- Quercetin promotes the reaction [crocin inhibits the reaction [[[Streptozocin co-treated with Dietary Fats] affects autophagy] which results in increased expression of BECN1 protein]], in Kidney (PMID 33021114)
- Quercetin promotes the reaction [crocin inhibits the reaction [[[Streptozocin co-treated with Dietary Fats] affects autophagy] which results in increased phosphorylation of PRKAB1 protein]], in Kidney (PMID 33021114)
- crocin inhibits the reaction [Tartrazine results in decreased cell redox homeostasis], in Pancreas (PMID 32870427)
- crocin results in increased cell redox homeostasis, in Pancreas (PMID 32870427)
- crocin inhibits the reaction [Blood Glucose results in increased cellular metabolic process], in Mesangial Cells (PMID 33021114)
- crocin promotes the reaction [Quercetin inhibits the reaction [Blood Glucose results in increased cellular metabolic process]], in Mesangial Cells (PMID 33021114)
- Quercetin promotes the reaction [crocin inhibits the reaction [Blood Glucose results in increased cellular metabolic process]], in Mesangial Cells (PMID 33021114)
- crocin inhibits the reaction [[[Streptozocin co-treated with Dietary Fats] affects cholesterol metabolic process] which results in decreased abundance of Cholesterol, HDL], in Blood (PMID 33021114)
- crocin inhibits the reaction [[[Streptozocin co-treated with Dietary Fats] affects cholesterol metabolic process] which results in increased abundance of Cholesterol], in Blood (PMID 33021114)
- crocin inhibits the reaction [[[Streptozocin co-treated with Dietary Fats] affects cholesterol metabolic process] which results in increased abundance of Cholesterol, LDL], in Blood (PMID 33021114)
- crocin promotes the reaction [Quercetin inhibits the reaction [[[Streptozocin co-treated with Dietary Fats] affects cholesterol metabolic process] which results in decreased abundance of Cholesterol, HDL]], in Blood (PMID 33021114)
- crocin promotes the reaction [Quercetin inhibits the reaction [[[Streptozocin co-treated with Dietary Fats] affects cholesterol metabolic process] which results in increased abundance of Cholesterol]], in Blood (PMID 33021114)
- crocin promotes the reaction [Quercetin inhibits the reaction [[[Streptozocin co-treated with Dietary Fats] affects cholesterol metabolic process] which results in increased abundance of Cholesterol, LDL]], in Blood (PMID 33021114)
- Quercetin promotes the reaction [crocin inhibits the reaction [[[Streptozocin co-treated with Dietary Fats] affects cholesterol metabolic process] which results in decreased abundance of Cholesterol, HDL]], in Blood (PMID 33021114)
- Quercetin promotes the reaction [crocin inhibits the reaction [[[Streptozocin co-treated with Dietary Fats] affects cholesterol metabolic process] which results in increased abundance of Cholesterol]], in Blood (PMID 33021114)
- crocin inhibits the reaction [Streptozocin results in increased collagen biosynthetic process], in Kidney (PMID 29409856)
- crocin inhibits the reaction [Carbon Tetrachloride results in increased collagen fibril organization], in Liver (PMID 32633567)
- crocin inhibits the reaction [Cisplatin results in increased collagen fibril organization], in Liver (PMID 32259551)
- crocin inhibits the reaction [Arsenic Trioxide results in increased creatine kinase activity], in Serum (PMID 32920515)
- crocin inhibits the reaction [Streptozocin affects creatinine metabolic process], in Serum (PMID 29409856)
- crocin inhibits the reaction [Carbon Tetrachloride results in increased cysteine-type peptidase activity], in Liver (PMID 32633567)
- crocin inhibits the reaction [bisphenol A results in decreased glutathione biosynthetic process], in Serum (PMID 28689058)
- crocin inhibits the reaction [Carbon Tetrachloride results in decreased glutathione biosynthetic process], in Kidney (PMID 25899501)
- crocin inhibits the reaction [Ethanol results in decreased glutathione biosynthetic process], in Stomach, Mucous Membrane (PMID 25637687)
- crocin inhibits the reaction [Streptozocin results in decreased glutathione biosynthetic process], in Kidney (PMID 29409856)
- crocin results in increased glutathione biosynthetic process, in Kidney (PMID 25899501)
- crocin inhibits the reaction [[Arsenic Trioxide affects glutathione metabolic process] which results in decreased abundance of Glutathione], in Myocardium (PMID 32920515)
- crocin inhibits the reaction [bisphenol A results in increased glutathione metabolic process], in Hippocampus (PMID 32963736)
- crocin inhibits the reaction [[bisphenol A results in increased glutathione metabolic process] which results in decreased abundance of Glutathione], in Hippocampus (PMID 32963736)
- crocin inhibits the reaction [Arsenic Trioxide results in decreased glutathione peroxidase activity], in Serum (PMID 32920515)
- crocin inhibits the reaction [Carbon Tetrachloride results in decreased glutathione peroxidase activity], in Kidney (PMID 25899501)
- crocin results in increased glutathione peroxidase activity, in Kidney (PMID 25899501)
- crocin inhibits the reaction [Arsenic Trioxide results in decreased glutathione transferase activity], in Serum (PMID 32920515)
- crocin inhibits the reaction [Carbon Tetrachloride results in decreased glutathione transferase activity], in Kidney (PMID 25899501)
- crocin results in increased glutathione transferase activity, in Kidney (PMID 25899501)
- crocin inhibits the reaction [[Cyclophosphamide affects hydrogen peroxide metabolic process] which results in increased abundance of Hydrogen Peroxide], in Serum (PMID 23488790)
- crocin inhibits the reaction [[Cyclophosphamide affects hydrogen peroxide metabolic process] which results in increased abundance of Hydrogen Peroxide], in Liver (PMID 23488790)
- crocin inhibits the reaction [[Cyclophosphamide affects hydrogen peroxide metabolic process] which results in increased abundance of Hydrogen Peroxide], in Kidney (PMID 23488790)
- crocin inhibits the reaction [[Cyclophosphamide affects hydrogen peroxide metabolic process] which results in increased abundance of Hydrogen Peroxide], in Spleen (PMID 23488790)
- crocin inhibits the reaction [Arsenic Trioxide results in increased inflammatory response], in Myocardium (PMID 32920515)
- crocin inhibits the reaction [Cisplatin results in increased inflammatory response], in Liver (PMID 32259551)
- crocin inhibits the reaction [Arsenic Trioxide results in increased lactate dehydrogenase activity], in Serum (PMID 32920515)
- crocin inhibits the reaction [bisphenol A results in increased lactate dehydrogenase activity], in Serum (PMID 28689058)
- crocin inhibits the reaction [Streptozocin results in increased lactate dehydrogenase activity], in Serum (PMID 29409856)
- [crocin results in decreased response to gamma radiation] which affects lactate dehydrogenase activity, in Serum (PMID 37615252)
- crocin inhibits the reaction [Arsenic Trioxide results in increased L-aspartate:2-oxoglutarate aminotransferase activity], in Serum (PMID 32920515)
- crocin inhibits the reaction [bisphenol A results in increased L-aspartate:2-oxoglutarate aminotransferase activity], in Serum (PMID 28689058)
- crocin inhibits the reaction [Carbon Tetrachloride results in increased L-aspartate:2-oxoglutarate aminotransferase activity], in Serum (PMID 32633567)
- crocin inhibits the reaction [Cisplatin results in increased L-aspartate:2-oxoglutarate aminotransferase activity], in Serum (PMID 32259551)
- crocin inhibits the reaction [bisphenol A results in increased leukocyte migration involved in inflammatory response], in Liver (PMID 28689058)
- crocin inhibits the reaction [Carbon Tetrachloride results in increased leukocyte migration involved in inflammatory response], in Liver (PMID 32633567)
- crocin inhibits the reaction [Streptozocin results in increased leukocyte migration involved in inflammatory response], in Kidney (PMID 29409856)
- crocin inhibits the reaction [[Arsenic Trioxide affects lipid catabolic process] which results in increased abundance of Lipid Peroxides], in Serum (PMID 32920515)
- crocin inhibits the reaction [[Arsenic Trioxide affects lipid catabolic process] which results in increased abundance of Malondialdehyde], in Myocardium (PMID 32920515)
- crocin inhibits the reaction [bisphenol A results in increased lipid catabolic process], in Serum (PMID 28689058)
- crocin inhibits the reaction [Doxorubicin results in increased lipid catabolic process], in Heart (PMID 26807765)
- crocin inhibits the reaction [Ethanol results in increased lipid catabolic process], in Stomach, Mucous Membrane (PMID 25637687)
- crocin inhibits the reaction [Streptozocin results in increased lipid catabolic process], in Kidney (PMID 29409856)
- crocin inhibits the reaction [[Streptozocin co-treated with Dietary Fats] results in increased lipid droplet formation], in Hepatocytes (PMID 33021114)
- crocin promotes the reaction [Quercetin inhibits the reaction [[Streptozocin co-treated with Dietary Fats] results in increased lipid droplet formation]], in Hepatocytes (PMID 33021114)
- Quercetin promotes the reaction [crocin inhibits the reaction [[Streptozocin co-treated with Dietary Fats] results in increased lipid droplet formation]], in Hepatocytes (PMID 33021114)
- crocin inhibits the reaction [Diazinon results in increased lipid oxidation], in Aorta (PMID 24392635)
- crocin inhibits the reaction [[Cyclophosphamide affects membrane lipid catabolic process] which results in increased abundance of Malondialdehyde], in Liver (PMID 23488790)
- crocin inhibits the reaction [[Cyclophosphamide affects membrane lipid catabolic process] which results in increased abundance of Malondialdehyde], in Kidney (PMID 23488790)
- crocin inhibits the reaction [[Cyclophosphamide affects membrane lipid catabolic process] which results in increased abundance of Malondialdehyde], in Spleen (PMID 23488790)
- crocin inhibits the reaction [bisphenol A results in increased necrotic cell death], in Liver (PMID 28689058)
- crocin inhibits the reaction [Carbon Tetrachloride results in increased necrotic cell death], in Liver (PMID 32633567)
- crocin inhibits the reaction [Tartrazine results in increased negative regulation of catalase activity], in Kidney (PMID 29217164)
- crocin inhibits the reaction [Tartrazine results in increased negative regulation of glutathione biosynthetic process], in Liver (PMID 30657462)
- crocin inhibits the reaction [Tartrazine results in increased negative regulation of glutathione biosynthetic process], in Pancreas (PMID 32870427)
- crocin results in increased negative regulation of high-density lipoprotein particle clearance, in Pancreas (PMID 32870427)
- crocin inhibits the reaction [Tartrazine results in increased negative regulation of low-density lipoprotein particle clearance], in Pancreas (PMID 32870427)
- crocin inhibits the reaction [Tartrazine results in increased negative regulation of superoxide dismutase activity], in Kidney (PMID 29217164)
- crocin inhibits the reaction [Tartrazine results in increased negative regulation of very-low-density lipoprotein particle clearance], in Pancreas (PMID 32870427)
- crocin inhibits the reaction [Streptozocin results in increased nitric oxide biosynthetic process], in Kidney (PMID 29409856)
- crocin inhibits the reaction [Cyclophosphamide results in increased positive regulation of alkaline phosphatase activity], in Liver (PMID 23488790)
- crocin inhibits the reaction [Cyclophosphamide results in increased positive regulation of alkaline phosphatase activity], in Spleen (PMID 23488790)
- crocin inhibits the reaction [Diazinon results in increased positive regulation of apoptotic process], in Aorta (PMID 27353299)
- crocin inhibits the reaction [Tartrazine results in increased positive regulation of catalase activity], in Liver (PMID 30657462)
- crocin inhibits the reaction [Tartrazine results in increased positive regulation of cholesterol biosynthetic process], in Pancreas (PMID 32870427)
- crocin results in increased positive regulation of glutathione biosynthetic process, in Pancreas (PMID 32870427)
- crocin inhibits the reaction [Tartrazine results in increased positive regulation of high-density lipoprotein particle clearance], in Pancreas (PMID 32870427)
- crocin inhibits the reaction [Tartrazine results in increased positive regulation of inflammatory response], in Kidney Glomerulus, Kidney Tubules (PMID 29217164)
- crocin inhibits the reaction [Tartrazine results in increased positive regulation of lipid catabolic process], in Liver (PMID 30657462)
- crocin inhibits the reaction [Tartrazine results in increased positive regulation of lipid catabolic process], in Pancreas (PMID 32870427)
- crocin inhibits the reaction [Cyclophosphamide results in increased positive regulation of protein oxidation], in Liver (PMID 23488790)
- crocin inhibits the reaction [Cyclophosphamide results in increased positive regulation of protein oxidation], in Kidney (PMID 23488790)
- crocin inhibits the reaction [Cyclophosphamide results in increased positive regulation of protein oxidation], in Spleen (PMID 23488790)
- crocin inhibits the reaction [Tartrazine results in increased positive regulation of superoxide dismutase activity], in Liver (PMID 30657462)
- crocin inhibits the reaction [Diazinon inhibits the reaction [Phenylephrine results in increased positive regulation of vasoconstriction]], in Aorta (PMID 24392635)
- crocin inhibits the reaction [Diazinon inhibits the reaction [Potassium Chloride results in increased positive regulation of vasoconstriction]], in Aorta (PMID 24392635)
- crocin inhibits the reaction [Streptozocin results in increased protein oxidation], in Kidney (PMID 29409856)
- crocin inhibits the reaction [[Arsenic Trioxide affects reactive oxygen species metabolic process] which results in increased abundance of Reactive Oxygen Species], in Myocardium (PMID 32920515)
- crocin inhibits the reaction [[Cyclophosphamide affects reactive oxygen species metabolic process] which results in increased abundance of Reactive Oxygen Species], in Serum (PMID 23488790)
- crocin inhibits the reaction [[Cyclophosphamide affects reactive oxygen species metabolic process] which results in increased abundance of Reactive Oxygen Species], in Liver (PMID 23488790)
- crocin inhibits the reaction [[Cyclophosphamide affects reactive oxygen species metabolic process] which results in increased abundance of Reactive Oxygen Species], in Kidney (PMID 23488790)
- crocin inhibits the reaction [[Cyclophosphamide affects reactive oxygen species metabolic process] which results in increased abundance of Reactive Oxygen Species], in Spleen (PMID 23488790)
- crocin results in decreased response to gamma radiation, in Testis (PMID 37615252)
- crocin results in decreased response to gamma radiation, in Serum (PMID 37615252)
- [crocin results in decreased response to gamma radiation] which affects the abundance of Glutathione, in Testis (PMID 37615252)
- [crocin results in decreased response to gamma radiation] which affects the abundance of Nitrogen Oxides, in Testis (PMID 37615252)
- [crocin results in decreased response to gamma radiation] which affects the abundance of Reactive Oxygen Species, in Testis (PMID 37615252)
- [crocin results in decreased response to gamma radiation] which affects the abundance of Testosterone, in Testis (PMID 37615252)
- [crocin results in decreased response to gamma radiation] which affects the abundance of Thiobarbituric Acid Reactive Substances, in Testis (PMID 37615252)
- [crocin results in decreased response to gamma radiation] which affects the activity of CAT protein, in Testis (PMID 37615252)
- [crocin results in decreased response to gamma radiation] which affects the expression of FOXO1 protein, in Testis (PMID 37615252)
- [crocin results in decreased response to gamma radiation] which affects the expression of NFE2L2 protein, in Testis (PMID 37615252)
- [crocin results in decreased response to gamma radiation] which affects the expression of RELA protein, in Testis (PMID 37615252)
- [crocin results in decreased response to gamma radiation] which affects the phosphorylation of AKT1 protein, in Testis (PMID 37615252)
- crocin inhibits the reaction [Arsenic Trioxide results in decreased superoxide dismutase activity], in Myocardium (PMID 32920515)
- crocin inhibits the reaction [Carbon Tetrachloride results in decreased superoxide dismutase activity], in Kidney (PMID 25899501)
- crocin inhibits the reaction [Doxorubicin results in decreased superoxide dismutase activity], in Heart (PMID 26807765)
- crocin inhibits the reaction [Ethanol results in decreased superoxide dismutase activity], in Stomach, Mucous Membrane (PMID 25637687)
- crocin inhibits the reaction [Streptozocin results in decreased superoxide dismutase activity], in Kidney (PMID 29409856)
- crocin results in increased superoxide dismutase activity, in Kidney (PMID 25899501)
- crocin inhibits the reaction [bisphenol A results in increased triglyceride biosynthetic process], in Serum (PMID 28689058)
- crocin inhibits the reaction [[[Streptozocin co-treated with Dietary Fats] affects triglyceride metabolic process] which results in increased abundance of Triglycerides], in Blood (PMID 33021114)
- crocin promotes the reaction [Quercetin inhibits the reaction [[[Streptozocin co-treated with Dietary Fats] affects triglyceride metabolic process] which results in increased abundance of Triglycerides]], in Blood (PMID 33021114)
- crocin inhibits the reaction [Diazinon inhibits the reaction [Acetylcholine results in increased vasodilation]], in Aorta (PMID 24392635)
